A KEGG ortholog group

Reactions catalysed
  ATP + 2-Succinylbenzoate + CoA <=> AMP + Diphosphate + 2-Succinylbenzoyl-CoA (R04030)

Pathways
  Ubiquinone and other terpenoid-quinone biosynthesis (map00130)
  Metabolic pathways (map01100)
  Biosynthesis of secondary metabolites (map01110)
  Biosynthesis of cofactors (map01240)

Modules
  Phylloquinone biosynthesis, chorismate (+ phytyl-PP) => phylloquinol (M00932)

Functional classification
  Enzymes > 6. Ligases > 6.2  Forming carbon-sulfur bonds > 6.2.1  Acid-thiol ligases > 6.2.1.26  this ortholog

The ortholog described above: o-succinylbenzoate---CoA ligase
KEGG ortholog K14760
Symbol: AAE14
EC: 6.2.1.26

Genes in model organisms
  Arabidopsis thaliana (thale cress): AAE14
  Oryza sativa japonica (Japanese rice): 4344589

Cross-references
  GO: 0008756

References
  Babujee L et al. The proteome map of spinach leaf peroxisomes indicates partial compartmentalization of phylloquinone (vitamin K1) biosynthesis in plant peroxisomes. J Exp Bot 61:1441-53 (2010) doi:10.1093/jxb/erq014
